Relations of Homo sapiens DPY19L2P3 in Comparative Toxicogenomics Database, through Pathway Commons

DPY19L2P3 is affected by cisplatin [PMID 27392435]; cyclosporin A [PMID 27989131].